ILK-LIMS1-PARVA complex
Homo sapiens, CORUM

The PINCH-1- integrin-linked kinase (ILK)- -parvin (PIP) complex plays important roles in the regulation of glomerular cell behavior, including podocyte shape change, apoptosis, and mesangial fibronectin matrix deposition.DEX partially stimulates hMSC migration by the expression of beta1-integrin through formation of a ILK-LIMS1/2-PARVA complex. Experiments in mice (PMID: 18480182) have shown the existance of ILK-LIMS1-PARVA complex and ILK-LIMS2-PARVA complex.

Synonyms: PIP complex; PINCH-1-ILK-alpha-parvin complex
Functions: apoptotic process; cell-matrix adhesion; regulation of cell shape; cell migration
Cell line: human mesenchymal stem cells
Purification: coimmunoprecipitation
Reference: PMID 20717960

Subunits (3):
- LIMS1 (LIM zinc finger domain containing 1): LIM and senescent cell antigen-like-containing domain protein 1
- ILK (integrin linked kinase): Scaffold protein ILK
- PARVA (parvin alpha): Alpha-parvin
